RHEA:36079: ceramide phosphoethanolamine synthase

Enzyme classification: EC 2.7.8.48, ceramide phosphoethanolamine synthase
Equation: an N-acylsphing-4-enine + a 1,2-diacyl-sn-glycero-3-phosphoethanolamine = an N-acylsphing-4-enine 1-phosphoethanolamine + a 1,2-diacyl-sn-glycerol
Participants:
- an N-acylsphing-4-enine [N-acylsphingosine]: CHEBI:52639; formula C19H36NO3R, charge 0; SMILES [1*]C(=O)N[C@@H](CO)[C@H](O)/C=C/CCCCCCCCCCCCC
- a 1,2-diacyl-sn-glycero-3-phosphoethanolamine [1,2-diacyl-sn-glycero-3-phosphoethanolamine zwitterion]: CHEBI:64612; formula C7H12NO8PR2, charge 0; SMILES [1*]C(=O)OC[C@H](COP(=O)([O-])OCC[NH3+])OC([2*])=O
- an N-acylsphing-4-enine 1-phosphoethanolamine [N-acylsphingosine 1-phosphoethanolamine zwitterion]: CHEBI:73203; formula C21H42N2O6PR, charge 0; SMILES *C(=O)N[C@@H](COP(=O)([O-])OCC[NH3+])[C@H](O)/C=C/CCCCCCCCCCCCC
- a 1,2-diacyl-sn-glycerol [1,2-diacyl-sn-glycerol]: CHEBI:17815; formula C5H6O5R2, charge 0; SMILES [1*]C(=O)OC[C@H](CO)OC([2*])=O
Reaction SMILES (left to right): [1*]C(=O)N[C@@H](CO)[C@H](O)/C=C/CCCCCCCCCCCCC.[1*]C(=O)OC[C@H](COP(=O)([O-])OCC[NH3+])OC([2*])=O>>*C(=O)N[C@@H](COP(=O)([O-])OCC[NH3+])[C@H](O)/C=C/CCCCCCCCCCCCC.[1*]C(=O)OC[C@H](CO)OC([2*])=O
Status: approved, chemically balanced.
General form of 1 reaction(s):
- 1,2-di-(9Z-octadecenoyl)-sn-glycero-3-phosphoethanolamine + an N-acylsphing-4-enine = an N-acylsphing-4-enine 1-phosphoethanolamine + 1,2-di-(9Z-octadecenoyl)-sn-glycerol (RHEA:81999)

Enzymes curated in Swiss-Prot (14 proteins, 7 organisms):
- Homo sapiens (Human): SGMS1, Phosphatidylcholine:ceramide cholinephosphotransferase 1 (Q86VZ5; physiological direction left-to-right; experimental; PMID:37715942); SGMS2, Phosphatidylcholine:ceramide cholinephosphotransferase 2 (Q8NHU3; physiological direction left-to-right; experimental; PMID:39510177); SAMD8, Sphingomyelin synthase-related protein 1 (Q96LT4; physiological direction left-to-right; experimental; PMID:38388831)
- Mus musculus (Mouse): Sgms1, Phosphatidylcholine:ceramide cholinephosphotransferase 1 (Q8VCQ6; physiological direction left-to-right; experimental; PMID:25605874); Sgms2, Phosphatidylcholine:ceramide cholinephosphotransferase 2 (Q9D4B1; physiological direction left-to-right; by similarity); Samd8, Sphingomyelin synthase-related protein 1 (Q9DA37; physiological direction left-to-right; experimental; PMID:25605874)
- Trypanosoma brucei brucei: SLS2, Phosphatidylethanolamine:ceramide ethanolaminephosphotransferase (B3A0M0; physiological direction left-to-right; experimental; PMID:20457606, PMID:21899277); SLS3, Phosphatidylcholine:ceramide cholinephosphotransferase 3 (B3A0M1; physiological direction left-to-right; experimental; PMID:20457606, PMID:21899277); SLS4, Phosphatidylcholine:ceramide cholinephosphotransferase 4 (B3A0M2; physiological direction left-to-right; experimental; PMID:20457606, PMID:21899277, PMID:18699867)
- Gallus gallus (Chicken): SGMS1, Phosphatidylcholine:ceramide cholinephosphotransferase 1 (Q7T3T4; physiological direction left-to-right; by similarity)
- Macaca fascicularis (Crab-eating macaque) (Cynomolgus monkey): SGMS2, Phosphatidylcholine:ceramide cholinephosphotransferase 2 (Q4R763; physiological direction left-to-right; by similarity)
- Rattus norvegicus (Rat): Sgms2, Phosphatidylcholine:ceramide cholinephosphotransferase 2 (Q4JM44; physiological direction left-to-right; by similarity); Sgms1, Phosphatidylcholine:ceramide cholinephosphotransferase 1 (Q7TSX5; physiological direction left-to-right; by similarity)
- Sus scrofa (Pig): SGMS1, Phosphatidylcholine:ceramide cholinephosphotransferase 1 (A0AAS4; physiological direction left-to-right; by similarity)

Literature: PMID:18699867, PMID:19454763, PMID:38388831
